iodixanol
Mus musculus, Comparative Toxicogenomics Database, MeSH C044834

Iodixanol results in increased expression of protein:
- Ccl2, Ccl3, Ccl7, Cxcl10, Vegfa (PMID 34774977)

Effects on cell and tissue processes:
- iodixanol results in increased histamine secretion, in Plasma (PMID 34774977)
- iodixanol results in increased inflammatory response, in Skin (PMID 34774977)
- iodixanol results in increased mast cell degranulation, in Skin (PMID 34774977)
